An enzyme

Reaction
- (1) S-adenosyl-L-methionine + cytidine34 in tRNA = S-adenosyl-L-homocysteine + 2'-O-methylcytidine34 in tRNA
- (2) S-adenosyl-L-methionine + 5-carboxymethylaminomethyluridine34 in tRNALeu = S-adenosyl-L-homocysteine + 5-carboxymethylaminomethyl-2'-O-methyluridine34 in tRNALeu

Substrates
- S-adenosyl-L-methionine; cytidine34 in tRNA; 5-carboxymethylaminomethyluridine34 in tRNALeu

Products
- S-adenosyl-L-homocysteine; 2'-O-methylcytidine34 in tRNA; 5-carboxymethylaminomethyl-2'-O-methyluridine34 in tRNALeu

This enzyme is tRNA (cytidine34-2'-O)-methyltransferase.
EC 2.1.1.207
Class: Transferases > Transferring one-carbon groups > Methyltransferases
Systematic name: S-adenosyl-L-methionine:tRNA (cytidine34/5-carboxymethylaminomethyluridine34-2'-O)-methyltransferase
Also called: yibK (gene name); methyltransferase yibK; TrmL; tRNA methyltransferase L; tRNA (cytidine34/5-carboxymethylaminomethyluridine34-2'-O)-methyltransferase

Comment
- The enzyme from Escherichia coli catalyses the 2'-O-methylation of cytidine or 5-carboxymethylaminomethyluridine at the wobble position at nucleotide 34 in tRNALeuCmAA and tRNALeucmnm5UmAA. The enzyme is selective for the two tRNALeu isoacceptors and only methylates these when they present the correct anticodon loop sequence and modification pattern. Specifically, YibK requires a pyrimidine nucleoside at position 34, it has a clear preference for an adenosine at position 35, and it fails to methylate without prior addition of the N6-(isopentenyl)-2-methylthioadenosine modification at position 37.

Orthologs
- tRNA (cytidine/uridine-2'-O-)-methyltransferase (trmL, cspR, K03216): Arabidopsis AGL26; E. coli trmL

History
- EC 2.1.1.207 created 2011

References
- Benitez-Paez A et al. YibK is the 2'-O-methyltransferase TrmL that modifies the wobble nucleotide in Escherichia coli tRNA(Leu) isoacceptors. RNA 16:2131-43 (2010) PMID:20855540
